Relations of Homo sapiens IL16 in PhosphoSitePlus, through Pathway Commons

IL16 has its phosphorylation controlled by CDK1 [PMID 12450396]; CSNK2A1 [PMID 12450396, 27251275].